mercaptosuccinate degradation

Organisms with evidence: Variovorax paradoxus B4
Source: MetaCyc
The source copy stores no step order; order and directions below are inferred from shared metabolites.

Identifier: PWY-7582
Pathway class: Degradation/Utilization/Assimilation - Other
Expected taxonomic range: Bacteria
Key reactions: mercaptosuccinate dioxygenase

Reaction steps:
1. 2-mercaptosuccinate + oxygen => sulfinosuccinate + H+ (EC 1.13.11.-; RXN-16014)
   enzyme: mercaptosuccinate dioxygenase [Variovorax paradoxus B4], encoded by msdo (T1XFB1); cofactors: Fe2+; inhibited by o-phenanthroline
2. sulfinosuccinate + H2O => succinate + sulfite + H+ (RXN-16015; spontaneous)

Genes (1): msdo
